Ortholog: variediene synthase
KEGG ortholog K27205
Symbol: VS
EC: 4.2.3.218
